Transcriptional control of invariant NKT cell development
Transcriptional control of invariant NKT cell development. Rupali Das, et al. Immunol Rev. ;238(1):195-215. PMC2965566, F2

‘Selecting’ DP thymocytes and iNKT ‘precursor’ cells communicate via invariant TCR-CD1d and SLAM family (SLAM, Ly108) interactions. Engagement of the SLAM family receptors at the cell surface leads to recruitment of the adaptor molecule SAP and the Src family tyrosine kinase Fyn. The SLAMf receptor-SAP-Fyn signaling complex triggers activation of NFκB via protein kinase θ (PKCθ) and Bcl10. Additionally, SLAMf receptor-SAP-Fyn signaling also phosphorylates and recruits the SH2 domain–containing inositol phosphatase (SHIP), Dok1/2 adaptor proteins, and the Ras GTPase-activating protein (RasGAP). By binding to RasGAP, Dok1/2 inhibits Ras-MAPK activation. It is possible that SLAMf receptor-induced signals cooperate with those induced by the invariant TCR to modulate NFκB-Ras pathway activity in a manner required for iNKT cell development.

Candidate Homo sapiens genes, from OCR of the figure and alias matching: CD4, FYN, ZAP70, BCL10, DOK1, DOK2
